N(7)-methylguanine-tRNA biosynthesis in Azoarcus olearius

Class: tRNA modification

Member: tRNA (guanine-N(7)-)-methyltransferase, gene trmB (azo3968), UniProt A1KCM8, EC 2.1.1.33
  guanosine(46) in tRNA + S-adenosyl-L-methionine = N(7)-methylguanosine(46) in tRNA + S-adenosyl-L-homocysteine [RHEA:42708]
  Function: Catalyzes the formation of N(7)-methylguanine at position 46 (m7G46) in tRNA.
  Evidence for the pathway: by sequence model
